# MDM2 amplification
KEGG variant 4193v1, Homo sapiens
Type: 
Gene: MDM2  MDM2 proto-oncogene

Variations:
amplification; ClinVar: 268075 150740; dbVar: nsv917029

Networks:
Cell cycle (cancer) (nt06230)
Glioma (nt06273)

Diseases:
Glioma (H00042)

References:
Bello MJ and Rey JA. The p53/Mdm2/p14ARF cell cycle control pathway genes may be inactivated by genetic and epigenetic mechanisms in gliomas. Cancer Genet Cytogenet 164:172-3 (2006) PMID:16434325
Arjona D et al. Real-time quantitative PCR analysis of regions involved in gene amplification reveals gene overdose in low-grade astrocytic gliomas. Diagn Mol Pathol 14:224-9 (2005) PMID:16319692
